# mmu-miR-344f-5p

Organism: Mus musculus
Source: miRTarBase
Content: experimentally tested microRNA to target interactions; genes are those of the organism named

Weak evidence from HITS-CLIP, PMID 19536157 (1):
- Fam78b (family with sequence similarity 78, member B)

Weak evidence from HITS-CLIP, PMID 21258322 (7):
Egr2, Ubn2, Csnk1e, Spata13, Ets1, Hlcs, Gprc5b

Weak evidence from HITS-CLIP, PMID 23142080 (3):
- Pgr (progesterone receptor)
- Gnptg (N-acetylglucosamine-1-phosphotransferase, gamma subunit)
- Trim9 (tripartite motif-containing 9)

Weak evidence from HITS-CLIP, PMID 23597149 (3):
Bbx, Podn, Syn3

Weak evidence from HITS-CLIP, PMID 25083871 (1):
- Gga2 (golgi associated, gamma adaptin ear containing, ARF binding protein 2)
